anhydromevalonate phosphate decarboxylase
Rhea reaction RHEA:78971

Enzyme classification: EC 4.1.1.126, anhydromevalonate phosphate decarboxylase
Equation: (2E)-3-methyl-5-phosphooxypent-2-enoate + H(+) = isopentenyl phosphate + CO2
Participants:
- (2E)-3-methyl-5-phosphooxypent-2-enoate [(2E)-3-methylpent-2-enoate 5-phosphate(3−)]: CHEBI:229665; formula C6H8O6P, charge -3; SMILES C/C(=C\C(=O)[O-])CCOP(=O)([O-])[O-]
- H(+) [hydron]: CHEBI:15378; formula H, charge 1; SMILES [H+]
- isopentenyl phosphate [isopentenyl phosphate(2−)]: CHEBI:65078; formula C5H9O4P, charge -2; SMILES C=C(C)CCOP(=O)([O-])[O-]
- CO2 [carbon dioxide]: CHEBI:16526; formula CO2, charge 0; SMILES O=C=O
Reaction SMILES (left to right): C/C(=C\C(=O)[O-])CCOP(=O)([O-])[O-].[H+]>>C=C(C)CCOP(=O)([O-])[O-].O=C=O
Status: approved, chemically balanced.
Cross-references: MetaCyc RXN-21278; KEGG R12895

Enzymes curated in Swiss-Prot (7 proteins, 7 organisms):
- Aeropyrum pernix (strain ATCC 700893 / DSM 11879 / JCM 9820 / NBRC 100138 / K1): APE_2078, Anhydromevalonate phosphate decarboxylase (Q9YA60; physiological direction left-to-right; experimental; PMID:30224495)
- Archaeoglobus fulgidus (strain ATCC 49558 / DSM 4304 / JCM 9628 / NBRC 100126 / VC-16): AF_1643, Anhydromevalonate phosphate decarboxylase (O28630; physiological direction left-to-right; by similarity)
- Methanobrevibacter smithii: Anhydromevalonate phosphate decarboxylase (P22349; physiological direction left-to-right; by similarity)
- Methanocaldococcus jannaschii (strain ATCC 43067 / DSM 2661 / JAL-1 / JCM 10045 / NBRC 100440) (Methanococcus jannaschii): MJ1133, Anhydromevalonate phosphate decarboxylase (Q58533; physiological direction left-to-right; by similarity)
- Methanosarcina mazei (strain ATCC BAA-159 / DSM 3647 / Goe1 / Go1 / JCM 11833 / OCM 88) (Methanosarcina frisia): MM_1526, Anhydromevalonate phosphate decarboxylase (Q8PWQ0; physiological direction left-to-right; curator inference; PMID:31924615)
- Methanothermobacter thermautotrophicus (strain ATCC 29096 / DSM 1053 / JCM 10044 / NBRC 100330 / Delta H) (Methanobacterium thermoautotrophicum): MTH_1394, Anhydromevalonate phosphate decarboxylase (P41655; physiological direction left-to-right; by similarity)
- Pyrococcus horikoshii (strain ATCC 700860 / DSM 12428 / JCM 9974 / NBRC 100139 / OT-3): PH0963, Anhydromevalonate phosphate decarboxylase (O58701; physiological direction left-to-right; by similarity)

Literature: PMID:31924615, PMID:30224495
